Trib3 (MGI:MGI:1345675)
GO-CAM causal activity model. Organism: Mus musculus.

Annotated activities:
- Trib3 has transcription corepressor activity [direct assay: PMID 12749859]
Other statements:
- Trib3 (located in nucleus) [direct assay: PMID 12749859]